# LARP1B
Organism: Homo sapiens
Identifier: Q659C4
Protein name: La-related protein 1B

Regulation collected from pathway and interaction resources:
1. MYC (Myc proto-oncogene protein) activates LARP1B [SPIKE; PMID 17093053]
2. AR (Androgen receptor) regulates transcription of LARP1B [HTRIdb; PMID 20610535]

Intercellular roles and location: intracellular